Chchd4 (MGI:MGI:1919420)
GO-CAM causal activity model. Organism: Mus musculus.

Annotated activities:
- Chchd4 acts causally upstream of or within positive regulation of cellular respiration [mutant phenotype: PMID 24101517]
- Chchd4 acts causally upstream of or within cellular response to oxidative stress [direct assay: PMID 24101517]
- Chchd4 acts causally upstream of or within mitochondrial DNA repair [direct assay: PMID 24101517]
- Chchd4 acts causally upstream of or within protein localization to mitochondrion [mutant phenotype: PMID 24101517]
- Chchd4 acts causally upstream of or within cellular response to leukemia inhibitory factor [expression pattern: PMID 20439489]
- Chchd4 acts causally upstream of or within regulation of protein export from nucleus [mutant phenotype: PMID 24101517]
- Chchd4 has protein binding [physical interaction: PMID 24101517]
Other statements:
- Chchd4 (located in mitochondrion) [direct assay: PMID 24101517]